Protein: Slc22a1 (solute carrier family 22 member 1)
Species: Rattus norvegicus
Database: PhosphoSitePlus regulatory sites
Protein type: Membrane protein, integral; Membrane protein, multi-pass; Transporter; Transporter, SLC family
UniProt: Q63089

Modified sites with a known effect (5):
- S286 phosphorylation: YYWFVPEsPRWLLSQ | domain Sugar_tr | function: activity, induced | note: stimulates ASP+ uptake | PMID 15829703
- S292 phosphorylation: ESPRWLLsQKRTTRA | domain Sugar_tr | function: activity, induced | note: stimulates ASP+ uptake | PMID 15829703
- T296 phosphorylation: WLLSQKRtTRAVRIM | domain Sugar_tr | function: activity, induced | note: stimulates ASP+ uptake | PMID 15829703
- S328 phosphorylation: LCLEEDAsEKRSPSF | domain Sugar_tr | function: activity, induced | note: stimulates ASP+ uptake | PMID 15829703
- T550 phosphorylation: TIYLQVQtGKSSST_ | function: activity, induced | note: stimulates ASP+ uptake | PMID 15829703
